Pathway: L-fucose metabolism
Organism: Escherichia coli O45:K1 (strain S88 / ExPEC)

Class: Carbohydrate metabolism

Member: L-fucose mutarotase, gene fucU (ECS88_3073), UniProt B7MLC5, EC 5.1.3.29
  alpha-L-fucose = beta-L-fucose [RHEA:25580]
  Location: Cytoplasm
  Function: Involved in the anomeric conversion of L-fucose.
  Evidence for the pathway: by sequence model
